Organism: Yersinia pestis KIM
Source: RegPrecise 3
Regulator type: RNA regulatory element
Size: 1 genes in 1 operons
Method: comparative genomics reconstruction; positions are relative to the first gene's start codon

Regulated operons:
- trpE. Element: ACTGCGTTGGTGGCA... at -155 (score 71.9). Genes: trpE (y2051): Anthranilate synthase, aminase component (EC 4.1.3.27).

Regulon: Trp_leader regulon
Biological process: Tryptophan biosynthesis
Regulator family: RF00513
Regulog: Trp_leader - Enterobacteriales
